Diagrammatic representation of hormone therapy-induced changes in gene expression in the dorsal raphe block
Protective Actions of Ovarian Hormones In the Serotonin System of Macaques. Cynthia L. Bethea, et al. Front Neuroendocrinol. ;30(2):212-238. PMC2704571, Figure 2

Diagrammatic representation of hormone therapy-induced changes in gene expression in the dorsal raphe block. Genes that exhibited a significant increase (p< 0.05, ANOVA) are shown in RED and genes that exhibited a significant decrease (p< 0.05, ANOVA) are shown in BLUE. Green blocks outline gene changes that were previously confirmed with qRT-PCR. Other information is shown in black. Arrows indicate downstream drive or activation, whereas t-bars indicate downstream blockade. Significant increases in expression were observed in vascular endothelial growth factor (VEGF), fibroblast growth factor receptor 2 (FGF-R2), nerve growth factor receptor associated protein (NGFR-AP), Ras protein-specific quanine nucleotide-releasing factor 1(RAS GRF), MAP kinase kinase 5 (MAP2K5), superoxide dismutase (SOD1) and in 2 ubiquinases (UCHL1 and UBCH7). Also, gene expression significantly increased for 3 proteins called baculovirus IAP repeat containing 4 (BIRC4 or XIAP), BCL2-related protein (MCL-1) and bifunctional apoptosis regulator (BFAR) that are capable of inhibiting caspases. Significant decreases in expression were observed in members of the cytokine signaling pathway including chemokine ligand 12 (CXCL12), TGF-β receptor 3 (TGFβ3), tumor necrosis factor α induced protein (TNFAIP6), member 21 of the TNF superfamily (TNFRSF21), the prostaglandin F receptor (PTGFR) and Fas associated factor 1 (FAF1). Significant decreases were also observed in downstream effectors of cell death including p21-activated kinase 2 (PAK), MAP kinase kinase 4 (MAP2K4) and nibrin (NBSI). The pro-apoptosis gene PDCD4 (programmed cell death 4) was significantly decreased as well. With qRT-PCR we previously found that expression of kynurenin mono-oxygenase (KMO), which produces neurotoxic metabolites of serotonin, and c-jun n-terminal kinase (JNK), which is an apoptosis effector, were significantly decreased in this mRNA preparation (green outline). We also previously found that E2F1 was significantly increased in this mRNA preparation (green outline). (reprinted from [])

Possible Homo sapiens genes, matched automatically to the figure's text: HT, KMO, FGFR2, EGF, NGF, BDNF, MAP2K5, UBC, BFAR, TGFBR3, TGFBR1, TRADD, FADD, DAXX, FAS, MAP2K4, TNFRSF21, TNF, PDCD4, TNFAIP6, FAF1, SMAD5, APAF1
